A compound

## Properties
* Formula: C14H26N7O7P(C5H8O6PR)n(C5H8O6PR)n

## Reactions
* ATP + Agmatine + [tRNA(Ile2)]-cytidine34 + H2O <=> this compound + AMP + 2 Orthophosphate (R10496, EC 6.3.4.22)

Name of this compound: [tRNA(Ile2)]-2-agmatinylcytidine34
KEGG compound C20580

## Cross-references
* PubChem: 172232317
